Flurprimidol: biotransformation pathway (enviPath, EAWAG-SOIL)

In laboratory soil studies conducted at temperatures of either 20 or 25°C, flurprimidol was slowly degraded in a wide range of soil types under aerobic conditions. Aerobic degradation of flurprimidol in soil did not lead to the formation of any major (i.e. 􀁴 10% of applied radioactivity) degradation products. At least four minor (< 10% of applied radioactivity) degradation products were observed and they accounted for a combined maximum total of 17.6 % of applied radioactivity at any one time. The most prominent individual degradation product observed comprised of 9.2 % of applied radioactivity after 60 days and subsequently declined. Degradation of flurprimidol under aerobic conditions proceeded via the minor degradation products and non-extracted soil residues to ultimately form carbon dioxide. The level of non-extracted residues observed from each soil type steadily increased throughout the study (180 days) in most soil types reaching maximum levels of 17.0 - 29.6% of applied radioactivity. Only in the peat soil the levels of non-extracted residues were observed to decline by the end of the study. The levels of carbon dioxide evolved increased steadily throughout the incubation period and, depending on soil type, comprised of maximum levels of 9.4 to 26.4% of applied radioactivity after 180 days.